Pathway figure: Phospholipid synthesis pathway in S
Paper: BTN1, the Saccharomyces cerevisiae homolog to the human Batten disease gene, is involved in phospholipid distribution. Sergio Padilla-López, et al. Dis Model Mech. 2012 Mar;5(2):191-199. PMC3291640, F2
Possible Homo sapiens genes, matched automatically to the figure's text: SGCG, SELENOI, FGFR2

Caption: Phospholipid synthesis pathway in S. cerevisiae. PtdSer is synthesized in the ER from serine and CDP-DAG, and is subsequently transported to other organelles. In mitochondria, PtdSer is decarboxylated by Psd1p to form PtdEtn. In the endosomes or vacuole compartment, PtdEtn is formed by the action of Psd2p. PtdEtn in the mitochondria and endosomes or vacuole compartments can be subsequently exported from those organelles back to the ER to be transformed to PtdCho by the action of PtdEtn methyltransferases. Alternatively, PtdEtn can be synthesized from ethanolamine (Etn) through the Kennedy pathway. In this pathway, ethanolamine needs to be activated to CDP-ethanolamine (CDP-Etn) and fused to diacylglycerol (DAG) to synthesize PtdEtn.
